Relations of Homo sapiens OTUD1 in Comparative Toxicogenomics Database, through Pathway Commons
Pathway Commons computed the links between genes from records about chemicals. Many just mean that two genes share a chemical or a treatment in the cited papers.

OTUD1 has its expression controlled by NOG [PMID 27188386].
OTUD1 is affected by (+)-catechin [PMID 24763279]; 1-chloro-2,4-dinitrobenzene [PMID 17374397]; 4-(ethoxymethylene)-2-phenyloxazol-5-one [PMID 17374397]; Copper [PMID 20971185]; Enterolactone [PMID 19167446]; Lactic Acid [PMID 30851411]; S-(1,2-dichlorovinyl)-L-cysteine [PMID 35811015]; Zinc deficiency [PMID 18593933]; acrylamide [PMID 32763439]; all-trans-retinoic acid [PMID 23724009]; avobenzone [PMID 31016361]; benzo[a]pyrene [PMID 20064835, 27901495]; bisphenol A [PMID 32156529, 33670352]; coumestrol [PMID 19167446]; cyclosporin A [PMID 20106945, 25562108]; dorsomorphin [PMID 27188386]; ethanol [PMID 31059573]; ethyl methanesulfonate [PMID 23649840]; formaldehyde [PMID 23649840]; iron dichloride [PMID 35984750]; lipopolysaccharide [PMID 35811015]; methotrexate [PMID 24449571]; methyl methanesulfonate [PMID 23649840]; methylmercury chloride [PMID 28001369]; methylparaben [PMID 31745603].
OTUD1 is affected by naphthoquinone [PMID 23811387]; nickel sulfate [PMID 17374397]; niclosamide [PMID 36318118]; ozone [PMID 35430440]; paracetamol [PMID 21420995, 29067470, 33387578]; phenylmercury acetate [PMID 26272509, 27188386]; sulindac [PMID 11906190]; sunitinib [PMID 31533062]; testosterone [PMID 33359661]; triclosan [PMID 30510588]; urethane [PMID 28818685]; valproic acid [PMID 29154799].